Reaction: S-adenosyl-L-homocysteine + H(+) + 4'-methoxyisoflavone = S-adenosyl-L-methionine + 4'-Hydroxyisoflavone
Mass and charge balanced.
Compounds:
- S-adenosyl-L-homocysteine (MNXM1102167; chebi:57856), C14H20N6O5S, charge 0, SMILES NC1=NC=NC2=C1N=CN2[C@@H]1O[C@H](CSCC[C@H]([NH3+])C(=O)[O-])[C@@H](O)[C@H]1O
- H(+) (MNXM1; mnx:PROTON), H, charge 1, SMILES [H+]
- 4'-methoxyisoflavone (MNXM726008; chebi:1734), C16H12O3, charge 0, SMILES COC1=CC=C(C2=COC3=CC=CC=C3C2=O)C=C1
- S-adenosyl-L-methionine (MNXM1363767; chebi:59789), C15H23N6O5S, charge 1, SMILES C[S+](CC[C@H]([NH3+])C(=O)[O-])C[C@H]1O[C@@H](N2C=NC3=C2N=CN=C3N)[C@H](O)[C@@H]1O
- 4'-Hydroxyisoflavone (MNXM735007; keggC:C22375), C15H10O3, charge 0, SMILES O=C1C(C2=CC=C(O)C=C2)=COC2=CC=CC=C12

The same reaction in each source database:
- KEGG: S-Adenosyl-L-methionine + 4'-Hydroxyisoflavone <=> S-Adenosyl-L-homocysteine + 4'-Methoxyisoflavone
- MetaCyc: S-adenosyl-L-methionine + a 4'-hydroxyisoflavone => H+ + a 4'-methoxyisoflavone + S-adenosyl-L-homocysteine
- ModelSEED: S-Adenosyl-L-methionine + 4-Hydroxyisoflavones = S-Adenosyl-homocysteine + H+ + 4-Methoxyisoflavones

Names: S-adenosyl-L-methionine:4'-hydroxyisoflavone 4'-O-methyltransferase; isoflavone methyltransferase; 4'-hydroxyisoflavone methyltransferase; ISOFLAVONE-4-O-METHYLTRANSFERASE-RXN.c; isoflavone 4'-O-methyltransferase; isoflavone O-methyltransferase
EC numbers: 2.1.1.46 (isoflavone 4'-O-methyltransferase)
Source identifiers: KEGG R07331, MetaCyc ISOFLAVONE-4-O-METHYLTRANSFERASE-RXN, ModelSEED rxn19946
MetaNetX MNXR115985
